nitrophenylphosphate
Homo sapiens, Comparative Toxicogenomics Database, MeSH C008644

Interactions in context:
- ACP1 protein results in increased hydrolysis of nitrophenylphosphate (PMID 24287560)
- Benzoic Acid analog inhibits the reaction [ACP1 protein results in increased hydrolysis of nitrophenylphosphate] (PMID 24287560)
- Thiazolidines analog inhibits the reaction [ACP1 protein results in increased hydrolysis of nitrophenylphosphate] (PMID 24287560)
- ALPP protein results in increased chemical synthesis of nitrophenylphosphate (PMID 1495895)
- DUSP23 protein results in decreased phosphorylation of nitrophenylphosphate (PMID 15147733)
- Edetic Acid inhibits the reaction [DUSP23 protein results in decreased phosphorylation of nitrophenylphosphate] (PMID 15147733)
- Ethylmaleimide inhibits the reaction [DUSP23 protein results in decreased phosphorylation of nitrophenylphosphate] (PMID 15147733)
- Vanadates inhibits the reaction [DUSP23 protein results in decreased phosphorylation of nitrophenylphosphate] (PMID 15147733)
- Benzoic Acid analog inhibits the reaction [PTPN1 protein results in increased hydrolysis of nitrophenylphosphate] (PMID 24287560)
- PTPN1 protein results in increased hydrolysis of nitrophenylphosphate (PMID 24287560)
- Thiazolidines analog inhibits the reaction [PTPN1 protein results in increased hydrolysis of nitrophenylphosphate] (PMID 24287560)
- Benzoic Acid analog inhibits the reaction [PTPN2 protein results in increased hydrolysis of nitrophenylphosphate] (PMID 24287560)
- PTPN2 protein results in increased hydrolysis of nitrophenylphosphate (PMID 24287560)
- Thiazolidines analog inhibits the reaction [PTPN2 protein results in increased hydrolysis of nitrophenylphosphate] (PMID 24287560)
